Regulated entity: PIN1
Type: protein
Organism: Homo sapiens
Identifier: Q13526
Protein name: Peptidyl-prolyl cis-trans isomerase NIMA-interacting 1

Curated causal relations that act on it:
1. STIL (SCL-interrupting locus protein) up-regulates PIN1 by binding.
  Evidence (PMID 16024801; Homo sapiens, leukemia cell): Cell cycle-dependent phosphorylation of sil is required for its interaction with pin1, a regulator of mitosis. Point mutation of the seven (s/t)p sites between amino acids 567 and 760 reduces mitotic phosphorylation of sil, pin1 binding, and spindle checkpoint duration.
2. MAP3K11 (Mitogen-activated protein kinase kinase kinase 11) up-regulates PIN1 by phosphorylation at Ser138 (QKPFEDAsFALRTGE).
  Evidence (PMID 25519816; Homo sapiens): Here we demonstrate that mixed-lineage kinase 3 (mlk3), a map3k family member, phosphorylates pin1 on a ser138 site to increase its catalytic activity and nuclear translocation.
3. MAPK8 (Mitogen-activated protein kinase 8) stabilizes PIN1 by phosphorylation at Ser115 (SQFSDCSsAKARGDL).
  Evidence (PMID 34048060; Homo sapiens, cholangiocarcinoma cell line): Mechanistically, the JNK kinases directly bind to and phosphorylate PIN1 at Ser115, and this phosphorylation prevents PIN1 mono-ubiquitination at Lys117 and its proteasomal degradation.
4. MAPK9 (Mitogen-activated protein kinase 9) stabilizes PIN1 by phosphorylation at Ser115 (SQFSDCSsAKARGDL).
  Evidence (PMID 34048060; Homo sapiens, cholangiocarcinoma cell line): Mechanistically, the JNK kinases directly bind to and phosphorylate PIN1 at Ser115, and this phosphorylation prevents PIN1 mono-ubiquitination at Lys117 and its proteasomal degradation.
5. PLK1 (Serine/threonine-protein kinase PLK1) up-regulates PIN1 by phosphorylation at Ser65 (SHLLVKHsQSRRPSS).
  Evidence (PMID 16118204; Homo sapiens, HeLa cell): Here we demonstrate that ser-65 in pin1 is the major site for plk1-specific phosphorylation, and the polo-box domain of plk1 is required for this phosphorylation. Interestingly, the phosphorylation of pin1 by plk1 does not affect its isomerase activity but rather is linked to its protein stability. pin1 is ubiquitinated in hela s3 cells, and substitution of glu for ser-65 reduces the ubiquitination of pin1.
6. NOTCH (protein family: NOTCH1, NOTCH2, NOTCH4, NOTCH3) increases the expression of PIN1 by transcriptional regulation (indirect).
  Evidence (PMID 19151708; Homo sapiens, breast cancer cell): Previously, we have shown that commitment of the C2C12 cells to the osteoblastic lineage occurs around 24h after BMP treatment, when the osteoblast specific transcription factor Cbfa1 and the novel osteoblast related genes Tcf7 and Hey1 become regulated
7. NOTCH1 (Neurogenic locus notch homolog protein 1) increases the expression of PIN1 by transcriptional regulation (indirect).
  Evidence (PMID 19151708; Homo sapiens): Notch1 directly induces transcription of pin1
8. all-trans-retinoic acid (small molecule) down-regulates the activity of PIN1 by chemical inhibition.
  Evidence (PMID 30093655; Homo sapiens): ATRA inhibits leukemia, breast, and liver cancer by targeting isomerase Pin1, a master regulator of oncogenic signaling networks.
9. diarsenic trioxide (chemical) down-regulates the activity of PIN1 by chemical inhibition.
  Evidence (PMID 30093655; Homo sapiens): Here we show that ATO targets Pin1 and cooperates with ATRA to exert potent anticancer activity. ATO inhibits and degrades Pin1, and suppresses its oncogenic function by noncovalent binding to Pin1's active site
10. AURKA (Aurora kinase A) down-regulates the activity of PIN1 by phosphorylation at Ser16 (PGWEKRMsRSSGRVY).
  Evidence (PMID 23970419; Homo sapiens): Here, we found that aurora a can interact with and phosphorylate pin1 at ser16, which suppresses the g2/m function of pin1 by disrupting its binding ability and mitotic entry.
11. DAPK1 (Death-associated protein kinase 1) down-regulates the activity of PIN1 by phosphorylation at Ser71 (HSQSRRPsSWRQEKI).
  Evidence (PMID 21497122; Homo sapiens): DAPK1 inhibits Pin1 nuclear localization and cellular function. DAPK1 interacts with and phosphorylates Pin1 on Ser71 in vitro and in vivo.
12. PRKACA (cAMP-dependent protein kinase catalytic subunit alpha) down-regulates the activity of PIN1 by phosphorylation at Ser16 (PGWEKRMsRSSGRVY).
  Evidence (PMID 11723108; Homo sapiens): Pka and pkc readily phosphorylated pin1 and its ww domain in summary, we have demonstrated that phosphorylation of the pin1 ww domain on ser16 regulates its ability to function as a pser/thr-binding module.  To examine the importance of Ser16 of Pin1, it was mutated to Glu to mimic pSer, and the mutant Pin1S16E failed to bind mitotic phosphoproteins